Reaction: H(+) [side 1] + PS(20:2(11Z,14Z)/18:3(9Z,12Z,15Z)) [side 2] + ADP [side 1] + phosphate [side 1] = PS(20:2(11Z,14Z)/18:3(9Z,12Z,15Z)) [side 1] + ATP [side 1] + H2O [side 1]
Mass and charge balanced. Transport between compartments.

The same reaction in each source database:
- ModelSEED: H2O [inside] + ATP [inside] + 1-(11Z,14Z-eicosadienoyl)-2-(9Z,12Z,15Z-octadecadienoyl)-sn-glycero-3-phosphoserine [inside] = ADP [inside] + Phosphate [inside] + H+ [inside] + 1-(11Z,14Z-eicosadienoyl)-2-(9Z,12Z,15Z-octadecadienoyl)-sn-glycero-3-phosphoserine [outside]

Names: Mg2+-ATPase; 3.6.3.1-RXN.ce.metaexp.CPD-8402_CPD-8402; ATP phosphohydrolase (phospholipid-flipping); aminophospholipid-transporting ATPase; flippase; phospholipid-translocating ATPase
EC numbers: 3.6.3.1 (Transferred entry: 7.6.2.1)
Source identifiers: ModelSEED rxn18330
MetaNetX MNXR174657
